Reaction: 4 PMF [side 1] + ubiquinone-8 [side 2] + 2 Ferrocytochrome [side 2] = 4 PMF [side 2] + ubiquinol-8 [side 2] + 2 Ferricytochrome c [side 2]
Not balanced or not checked. Transport between compartments.
Compounds:
- PMF (MNXM01; mnx:PMF), H, charge 1, SMILES [H+]
- ubiquinone-8 (MNXM1368798; chebi:61683), C49H74O4, charge 0, SMILES COC1=C(OC)C(=O)C(C/C=C(\C)CC/C=C(\C)CC/C=C(\C)CC/C=C(\C)CC/C=C(\C)CC/C=C(\C)CC/C=C(\C)CCC=C(C)C)=C(C)C1=O
- Ferrocytochrome (MNXM5750; hmdb:HMDB0012947), C33H32FeN4O4, charge 2, SMILES C=CC1=C2C=C3C(C)=C(C)C4=[N+]3[Fe]35N6C(=C4)C(C)=C(CCC(=O)O)C6=CC4=[N+]3C(=CC(=C1C)N25)C(C)=C4CCC(=O)O
- ubiquinol-8 (MNXM191; chebi:61682), C49H76O4, charge 0, SMILES COC1=C(O)C(C)=C(C/C=C(\C)CC/C=C(\C)CC/C=C(\C)CC/C=C(\C)CC/C=C(\C)CC/C=C(\C)CC/C=C(\C)CCC=C(C)C)C(O)=C1OC
- Ferricytochrome c (MNXM731967; biggM:ficytc)

The same reaction in each source database:
- BiGG: 4 H+ [cytosol] + 2 Ferrocytochrome c C42H53FeN8O6S2 [mitochondrion] + Ubiquinone-8 [mitochondrion] = 2 Ferricytochrome c C42H52FeN8O6S2 [mitochondrion] + 2 H+ [mitochondrion] + Ubiquinol-8 [mitochondrion]

Names: Ubiquinol-cytochrome c oxidoreductase Complex III

Source identifiers: BiGG CYOR_q8_m
MetaNetX MNXR96976
